# Lyn (Lyn proto-oncogene, Src family tyrosine kinase)

Organism: Mus musculus
Source: PhosphoSitePlus regulatory sites

Modified sites with a known effect (3):
- Y194 phosphorylation: SLDNGGYyISPRITF | domain SH2 | function: molecular association, regulation | note: Lyn SH2 at Y194 results in only a modest reduction in phospho-peptide binding affinity | PMID 25587033
- Y397 phosphorylation: RVIEDNEyTAREGAK | domain PK_Tyr_Ser-Thr | function: enzymatic activity, induced | process: carcinogenesis, induced; cell motility, induced; cell growth, induced | protein binding: Bcr (effect not reported) | PMID 10415030; 21636860; 35150959
- Y508 phosphorylation: YTATEGQyQQQP___ | function: molecular association, regulation; intracellular localization; enzymatic activity, inhibited | process: endocytosis, induced; cell growth, inhibited; signaling pathway regulation | protein binding: Bcr (induced) | note: induces JNK signaling | PMID 10415030; 16920712; 21636860; 21964606; 35500650

Protein type: EC 2.7.10.2; KINASE; Kinase, protein; Oncoprotein; Protein kinase, TK; Protein kinase, tyrosine (non-receptor)
UniProt: P25911
